GUT2 (SGD:S000001417)
Organism: Saccharomyces cerevisiae S288C
Type: Gene Ontology causal activity model

Annotated activities:
- GUT2 has glycerol-3-phosphate dehydrogenase (quinone) activity [PMID 8256521]
- GUT2 acts in glycerol metabolic process [PMID 8256521]
Other statements:
- GUT2 (located in mitochondrial outer membrane) [PMID 16689936]
- GUT2 (located in mitochondrion) [PMID 14576278]
- glycerol-3-phosphate dehydrogenase (quinone) activity